MNXR132768: short-chain acyl-CoA dehydrogenase

Reaction: Reduced acceptor (MNXM1102420) + (2E)-hexenoyl-CoA (MNXM1104717) = hexanoyl-CoA (MNXM1103616) + Acceptor (MNXM8975)
Not balanced or not checked.
EC numbers: 1.3.8.1 (short-chain acyl-CoA dehydrogenase); 1.3.8.6 (glutaryl-CoA dehydrogenase (ETF)); 1.3.8.7 (medium-chain acyl-CoA dehydrogenase); 1.3.8.8 (long-chain-acyl-CoA dehydrogenase)

The same reaction in each source database:
- SABIO-RK 6515: Hexanoyl-CoA + Acceptor = trans-Hex-2-enoyl-CoA + Reduced acceptor
